Enzyme: BUD32
Organism: Saccharomyces cerevisiae
Source: iPTMnet
Note: the organism is that of the substrates

Substrates (phosphorylation sites) (8):
- ENT3 (Ent3p): S203 (PhosphoGRID); PMID 17330950, 18407956, 19684113, 19779198, 21177495
- MLF3 (Mlf3p): S306 (PhosphoGRID); PMID 21177495
- SAM3 (bifunctional polyamine/amino acid permease SAM3): T22 (PhosphoGRID); PMID 21177495
- BUD32 (serine/threonine protein kinase BUD32): S187 (UniProt); S189 (UniProt); PMID 12023889
- BLM10 (proteasome activator BLM10): S56 (PhosphoGRID); PMID 17287358, 17330950, 17563356, 18407956, 19684113, 19779198, 20486117, 20702584, 21177495
- ZEO1 (Zeo1p): S85 (PhosphoGRID); PMID 19684113, 19795423, 19823750, 21177495
- YGR126W (uncharacterized protein): S161 (PhosphoGRID); S164 (PhosphoGRID); S188 (PhosphoGRID); T186 (PhosphoGRID); PMID 21177495, 19779198
- GRX4 (monothiol glutaredoxin GRX4): S133 (PhosphoGRID); S134 (PhosphoGRID); S134 (RLIMS-P); PMID 19021767, 14519092, 19795423, 19823750
